Pathway: oxidative phosphorylation
Organism: Corynebacterium diphtheriae (strain ATCC 700971 / NCTC 13129 / Biotype gravis)

Class: Energy metabolism

Member: Cytochrome c oxidase subunit 1, gene ctaD (DIP1864), UniProt Q6NFM3, EC 7.1.1.9
  4 Fe(II)-[cytochrome c] + O2 + 8 H(+)(in) = 4 Fe(III)-[cytochrome c] + 2 H2O + 4 H(+)(out) [RHEA:11436]
  Cofactors: Cu(2+), heme
  Location: Cell membrane; Multi-pass membrane protein
